Pathway figure: Recognition of pathogen-associated ligands by TLRs
Paper: Modulation of macrophage survival during Klebsiella pneumoniae infections. Nithya N., et al. Front Cell Infect Microbiol. 2026 Feb 25;16(NA). PMC12975962, F5
Possible Homo sapiens genes, matched automatically to the figure's text: TLR2, TLR1, TIRAP, MYD88, IRAK1, IRAK4, TLR4, TRAF6, TLR3, TAB2, TAB1, TRAF3, IRF3

Caption: Recognition of pathogen-associated ligands by TLRs. TLR4,5,1/2 activates MyD88-dependent pathway. In the MyD88-dependent pathway, TIRAP, an adaptor protein, helps transmit signals from TLR4 to MyD88, which then recruits IRAK4 and TRAF6. TRAF6 activates the TAK1–TAB1/2 complex, leading to phosphorylation of the IKK complex as well as MAP kinases. The former results in IκB degradation, allowing NF-κB to translocate into the nucleus, whereas the latter results in the phosphorylation and activation of AP-1. Together, NF-κB and AP-1 induce the production of proinflammatory cytokines. In the TRIF-dependent pathway, TLR4 in the late phase recruits TRAM and TRIF, which interact with TRAF6 and converge on the same downstream MyD88 pathway. Endosomal TLR3 signals solely via TRIF, triggering the TBK1/IKK ϵ–IRF3 that drives inflammatory gene expression
